Ligand: F10
Organism: Homo sapiens
Protein name: Coagulation factor X

Receptors in cell-cell communication lists:
- F3 (Tissue factor): listed by Baccin 2019 (via LIANA), CellTalkDB, EMBRACE (via LIANA), LIANA consensus, LRdb, NicheNet v2, OmniPath ligrecextra, Ramilowski 2015, connectomeDB2020, iTALK; secreted ligand; literature supported; PMID 26198319, 32196115, 8702971
- ITGAM (Integrin alpha-M): listed by CellTalkDB, ConnectomeDB2025, LIANA consensus, LRdb, NicheNet v2, OmniPath ligrecextra, Ramilowski 2015, iTALK; putative; PMID 32196115, 2835359
- ITGB2 (Integrin beta-2): listed by CellTalkDB, ConnectomeDB2025, EMBRACE (via LIANA), LRdb, NicheNet v2, OmniPath ligrecextra, Ramilowski 2015, iTALK; putative; PMID 15350525, 2835359
- F7 (Coagulation factor VII): listed by NicheNet v2
- ITGB2+ITGAM: listed by CellPhoneDB v5; Adhesion by Prothrombin; ligand-receptor